# Arachidonic acid metabolism - Homo sapiens (human)
KEGG pathway hsa00590
Organism: Homo sapiens (human) (Eukaryotes > Animals > Mammals > Primates)
Class: Metabolism > Lipid metabolism

[Reactions]
- Phosphatidylcholine <=> Arachidonate. Phosphatidylcholine + H2O <=> 1-Acyl-sn-glycero-3-phosphocholine + Arachidonate (R01317, EC 3.1.1.4). Catalysed by secretory phospholipase A2: PLA2G10BP (100652777), PLA2G2D (26279), PLA2G2E (30814), PLA2G2C (391013), PLA2G3 (50487), PLA2G1B (5319), PLA2G2A (5320), PLA2G5 (5322), PLA2G2F (64600), PLA2G12A (81579), PLA2G10 (8399), PLA2G12B (84647); phospholipase B1, membrane-associated: PLB1 (151056); cytosolic phospholipase A2: PLA2G4B (100137049), PLA2G4E (123745), PLA2G4F (255189), PLA2G4D (283748), PLA2G4A (5321), PLA2G4C (8605), JMJD7-PLA2G4B (8681); calcium-independent phospholipase A2: PLA2G6 (8398); HRAS-like suppressor 3: PLAAT3 (11145), PLAAT2 (54979).
- Arachidonate => Prostaglandin G2. Arachidonate + 2 Oxygen <=> Prostaglandin G2 (R01590, EC 1.14.99.1). Catalysed by prostaglandin-endoperoxide synthase 1: PTGS1 (5742); prostaglandin-endoperoxide synthase 2: PTGS2 (5743).
- Prostaglandin G2 => Prostaglandin H2. Prostaglandin H2 + Acceptor + H2O <=> Prostaglandin G2 + Reduced acceptor (R00073, EC 1.14.99.1). Catalysed by prostaglandin-endoperoxide synthase 1: PTGS1; prostaglandin-endoperoxide synthase 2: PTGS2.
- Prostaglandin F2alpha => 15-Keto-prostaglandin F2alpha. Prostaglandin F2alpha + NAD+ <=> 15-Keto-prostaglandin F2alpha + NADH + H+ (R02683, EC 1.1.1.141). Catalysed by 15-hydroxyprostaglandin dehydrogenase (NAD): HPGD (3248).
- Prostaglandin H2 <=> Prostaglandin E2 (R02265, EC 5.3.99.3). Catalysed by microsomal prostaglandin-E synthase 2: PTGES2 (80142); microsomal prostaglandin-E synthase 1: PTGES (9536); cytosolic prostaglandin-E synthase: PTGES3 (10728).
- Prostaglandin E2 => (5Z,13E)-11alpha-Hydroxy-9,15-dioxoprost-5,13-dienoate. Prostaglandin E2 + NAD+ <=> (5Z,13E)-11alpha-Hydroxy-9,15-dioxoprost-5,13-dienoate + NADH + H+ (R02580, EC 1.1.1.141). Catalysed by 15-hydroxyprostaglandin dehydrogenase (NAD): HPGD.
- (5Z,13E)-11alpha-Hydroxy-9,15-dioxoprost-5,13-dienoate => (5Z)-11alpha-Hydroxy-9,15-dioxoprostanoate. (5Z)-11alpha-Hydroxy-9,15-dioxoprostanoate + NAD+ <=> (5Z,13E)-11alpha-Hydroxy-9,15-dioxoprost-5,13-dienoate + NADH + H+ (R04556, EC 1.3.1.48). Catalysed by prostaglandin reductase 3: PTGR3 (284273); prostaglandin reductase 1: PTGR1 (22949); prostaglandin reductase 2: PTGR2 (145482).
- (5Z,13E)-11alpha-Hydroxy-9,15-dioxoprost-5,13-dienoate => (5Z)-11alpha-Hydroxy-9,15-dioxoprostanoate. (5Z)-11alpha-Hydroxy-9,15-dioxoprostanoate + NADP+ <=> (5Z,13E)-11alpha-Hydroxy-9,15-dioxoprost-5,13-dienoate + NADPH + H+ (R04557, EC 1.3.1.48). Catalysed by prostaglandin reductase 3: PTGR3; prostaglandin reductase 1: PTGR1; prostaglandin reductase 2: PTGR2.
- Prostaglandin E2 => Prostaglandin F2alpha. Prostaglandin F2alpha + NADP+ <=> Prostaglandin E2 + NADPH + H+ (R02581, EC 1.1.1.184, 1.1.1.189). Catalysed by carbonyl reductase 1: CBR1 (873); carbonyl reductase 3: CBR3 (874).
- Prostaglandin H2 <=> Prostaglandin D2 (R02266, EC 5.3.99.2). Catalysed by prostaglandin-H2 D-isomerase: HPGDS (27306), PTGDS (5730).
- Prostaglandin D2 => 11-epi-Prostaglandin F2alpha. 11-epi-Prostaglandin F2alpha + NADP+ <=> Prostaglandin D2 + H+ + NADPH (R02799, EC 1.1.1.188). Catalysed by aldo-keto reductase family 1 member C3: AKR1C8 (340811), AKR1C3 (8644).
- Prostaglandin H2 <=> Prostaglandin I2 (R02267, EC 5.3.99.4). Catalysed by prostacyclin synthase: PTGIS (5740).
- Prostaglandin H2 <=> Thromboxane A2 (R02268, EC 5.3.99.5). Catalysed by thromboxane-A synthase: TBXAS1 (6916).
- Prostaglandin H2 => Prostaglandin F2alpha. Thioredoxin + Prostaglandin H2 <=> Thioredoxin disulfide + Prostaglandin F2alpha (R09506, EC 1.11.1.20). Catalysed by prostamide/prostaglandin F2alpha synthase: PRXL2B (127281).
- Arachidonate => 15(S)-HPETE. Arachidonate + Oxygen <=> 15(S)-HPETE (R01593, EC 1.13.11.33). Catalysed by arachidonate 15-lipoxygenase: ALOX15 (246); arachidonate 15-lipoxygenase (second type) / 8-lipoxygenase (S-type): ALOX15B (247).
- 15(S)-HPETE => (15S)-15-Hydroxy-5,8,11-cis-13-trans-eicosatetraenoate. 2 Glutathione + 15(S)-HPETE <=> Glutathione disulfide + (15S)-15-Hydroxy-5,8,11-cis-13-trans-eicosatetraenoate + H2O (R07035, EC 1.11.1.12). Catalysed by phospholipid-hydroperoxide glutathione peroxidase: GPX4 (2879).
- 15(S)-HPETE <=> 15H-11,12-EETA (R07042, EC 1.14.14.1). Catalysed by cytochrome P450 family 2 subfamily C: CYP2C19 (1557), CYP2C8 (1558), CYP2C9 (1559); cytochrome P450 family 2 subfamily J: CYP2J2 (1573).
- 15H-11,12-EETA => 11,12,15-THETA. 15H-11,12-EETA + H2O <=> 11,12,15-THETA (R07044, EC 1.14.14.1). Catalysed by cytochrome P450 family 2 subfamily J: CYP2J2.
- 15(S)-HPETE <=> 11H-14,15-EETA (R07043, EC 1.14.14.1). Catalysed by cytochrome P450 family 2 subfamily C: CYP2C19, CYP2C8, CYP2C9; cytochrome P450 family 2 subfamily J: CYP2J2.
- 11H-14,15-EETA => 11,14,15-THETA. 11H-14,15-EETA + H2O <=> 11,14,15-THETA (R07045, EC 1.14.14.1). Catalysed by cytochrome P450 family 2 subfamily J: CYP2J2.
- Arachidonate => 5(S)-HPETE. Arachidonate + Oxygen <=> 5(S)-HPETE (R01595, EC 1.13.11.34). Catalysed by arachidonate 5-lipoxygenase: ALOX5 (240).
- 5(S)-HPETE => Leukotriene A4. 5(S)-HPETE <=> Leukotriene A4 + H2O (R03058, EC 1.13.11.34). Catalysed by arachidonate 5-lipoxygenase: ALOX5.
- Leukotriene A4 => Leukotriene B4. Leukotriene A4 + H2O <=> Leukotriene B4 (R03057, EC 3.3.2.6). Catalysed by leukotriene-A4 hydrolase: LTA4H (4048).
- Leukotriene B4 => 12-Keto-leukotriene B4. Leukotriene B4 + NAD+ <=> 12-Keto-leukotriene B4 + H+ + NADH (R03863, EC 1.3.1.48). Catalysed by prostaglandin reductase 3: PTGR3; prostaglandin reductase 1: PTGR1; prostaglandin reductase 2: PTGR2.
- Leukotriene B4 => 12-Keto-leukotriene B4. Leukotriene B4 + NADP+ <=> 12-Keto-leukotriene B4 + H+ + NADPH (R03864, EC 1.3.1.48). Catalysed by prostaglandin reductase 3: PTGR3; prostaglandin reductase 1: PTGR1; prostaglandin reductase 2: PTGR2.
- Leukotriene B4 => 20-OH-Leukotriene B4. Leukotriene B4 + [Reduced NADPH---hemoprotein reductase] + Oxygen <=> 20-OH-Leukotriene B4 + [Oxidized NADPH---hemoprotein reductase] + H2O (R03866, EC 1.14.14.94). Catalysed by phylloquinone omega-hydroxylase / docosahexaenoic acid omega-hydroxylase / leukotriene-B4 20-monooxygenase: CYP4F3 (4051), CYP4F2 (8529).
- Leukotriene A4 => Leukotriene C4. Leukotriene A4 + Glutathione <=> Leukotriene C4 (R03059, EC 4.4.1.20). Catalysed by leukotriene-C4 synthase: LTC4S (4056).
- Leukotriene C4 => Leukotriene D4. Leukotriene C4 + H2O <=> Leukotriene D4 + L-Glutamate (R09875, EC 3.4.19.14). Catalysed by gamma-glutamyltranspeptidase / glutathione hydrolase / leukotriene-C4 hydrolase: GGT2 (102724197), GGT1 (2678), GGT5 (2687).
- 5(S)-HPETE => 5(S)-HETE. 2 Glutathione + 5(S)-HPETE <=> Glutathione disulfide + 5(S)-HETE + H2O (R07034, EC 1.11.1.12). Catalysed by phospholipid-hydroperoxide glutathione peroxidase: GPX4.
- Arachidonate => 12(S)-HPETE. Arachidonate + Oxygen <=> 12(S)-HPETE (R01596, EC 1.13.11.31). Catalysed by arachidonate 12-lipoxygenase: ALOX12 (239).
- 12(S)-HPETE <=> Hepoxilin A3 (R07039, EC 5.4.4.7). Catalysed by hydroperoxy icosatetraenoate dehydratase/isomerase: ALOXE3 (59344).
- 12(S)-HPETE <=> Hepoxilin B3 (R07040, EC 5.4.4.7). Catalysed by hydroperoxy icosatetraenoate dehydratase/isomerase: ALOXE3.
- 12(S)-HPETE => 12(S)-HETE. 2 Glutathione + 12(S)-HPETE <=> Glutathione disulfide + 12(S)-HETE + H2O (R13043, EC 1.11.1.12). Catalysed by phospholipid-hydroperoxide glutathione peroxidase: GPX4.
- 12(S)-HPETE => 12-OxoETE. 12(S)-HPETE <=> 12-OxoETE + H2O (R13045, EC 4.2.1.152). Catalysed by hydroperoxy icosatetraenoate dehydratase/isomerase: ALOXE3.
- Arachidonate => 12(R)-HPETE. Arachidonate + Oxygen <=> 12(R)-HPETE (R07038, EC 1.13.11.-). Catalysed by arachidonate 12-lipoxygenase (R-type): ALOX12B (242).
- 12(R)-HPETE => 12-OxoETE. 12(R)-HPETE <=> 12-OxoETE + H2O (R13044, EC 4.2.1.152). Catalysed by hydroperoxy icosatetraenoate dehydratase/isomerase: ALOXE3.
- Arachidonate => 20-HETE. Arachidonate + [Reduced NADPH---hemoprotein reductase] + Oxygen <=> 20-HETE + [Oxidized NADPH---hemoprotein reductase] + H2O (R07041, EC 1.14.14.80). Catalysed by long-chain fatty acid omega-monooxygenase: CYP2U1 (113612); phylloquinone omega-hydroxylase / docosahexaenoic acid omega-hydroxylase / leukotriene-B4 20-monooxygenase: CYP4F3, CYP4F2.
- Arachidonate => 19(S)-HETE. Arachidonate + [Reduced NADPH---hemoprotein reductase] + Oxygen <=> 19(S)-HETE + [Oxidized NADPH---hemoprotein reductase] + H2O (R07046, EC 1.14.14.1, 1.14.14.80, 1.14.14.-). Catalysed by cytochrome P450 family 2 subfamily E1: CYP2E1 (1571); cytochrome P450 family 2 subfamily J: CYP2J2; long-chain fatty acid omega-monooxygenase: CYP2U1; cytochrome P450 family 2 subfamily C19: CYP2C19; cytochrome P450 family 4 subfamily F8: CYP4F8 (11283).
- Arachidonate => 14,15-EET. Arachidonate + Oxygen + NADPH + H+ <=> 14,15-EET + NADP+ + H2O (R07048, EC 1.14.14.1, 1.14.14.-). Catalysed by cytochrome P450 family 2 subfamily B: CYP2B6 (1555); cytochrome P450 family 2 subfamily C: CYP2C19, CYP2C8, CYP2C9; cytochrome P450 family 2 subfamily J: CYP2J2.
- 14,15-EET => 14,15-DHET. 14,15-EET + H2O <=> 14,15-DHET (R07108, EC 3.3.2.10). Catalysed by soluble epoxide hydrolase / lipid-phosphate phosphatase: EPHX2 (2053).
- Arachidonate => 11,12-EET. Arachidonate + Oxygen + NADPH + H+ <=> 11,12-EET + NADP+ + H2O (R07050, EC 1.14.14.1, 1.14.14.-). Catalysed by cytochrome P450 family 2 subfamily B: CYP2B6; cytochrome P450 family 2 subfamily C: CYP2C19, CYP2C8, CYP2C9; cytochrome P450 family 2 subfamily J: CYP2J2.
- 11,12-EET => 11,12-DHET. 11,12-EET + H2O <=> 11,12-DHET (R07109, EC 3.3.2.10). Catalysed by soluble epoxide hydrolase / lipid-phosphate phosphatase: EPHX2.
- Arachidonate => 8,9-EET. Arachidonate + Oxygen + NADPH + H+ <=> 8,9-EET + NADP+ + H2O (R07051, EC 1.14.14.1, 1.14.14.-). Catalysed by cytochrome P450 family 2 subfamily B: CYP2B6; cytochrome P450 family 2 subfamily C: CYP2C19, CYP2C8, CYP2C9; cytochrome P450 family 2 subfamily J: CYP2J2.
- 8,9-EET => 8,9-DHET. 8,9-EET + H2O <=> 8,9-DHET (R07110, EC 3.3.2.10). Catalysed by soluble epoxide hydrolase / lipid-phosphate phosphatase: EPHX2.
- Arachidonate => 5,6-EET. Arachidonate + Oxygen + NADPH + H+ <=> 5,6-EET + NADP+ + H2O (R07052, EC 1.14.14.1, 1.14.14.-). Catalysed by cytochrome P450 family 2 subfamily B: CYP2B6; cytochrome P450 family 2 subfamily C: CYP2C19, CYP2C8, CYP2C9; cytochrome P450 family 2 subfamily J: CYP2J2.
- 5,6-EET => 5,6-DHET. 5,6-EET + H2O <=> 5,6-DHET (R07111, EC 3.3.2.10). Catalysed by soluble epoxide hydrolase / lipid-phosphate phosphatase: EPHX2.
- Arachidonate => 8(S)-HPETE. Arachidonate + Oxygen <=> 8(S)-HPETE (R07053, EC 1.13.11.-). Catalysed by arachidonate 15-lipoxygenase (second type) / 8-lipoxygenase (S-type): ALOX15B.
- Arachidonate => 16(R)-HETE. Arachidonate + Oxygen + NADPH + H+ <=> 16(R)-HETE + NADP+ + H2O (R07054, EC 1.14.14.1). Catalysed by cytochrome P450 family 2 subfamily C: CYP2C19, CYP2C8, CYP2C9.

[Compounds on the reference map, across all species]
Phosphatidylcholine; Arachidonate; Prostaglandin H2; Prostaglandin E2; Prostaglandin F2alpha; Prostaglandin D2; Leukotriene A4; Prostaglandin I2; Leukotriene B4; Leukotriene C4; Thromboxane A2; 20-Hydroxyleukotriene E4; 15-OxoETE; (5Z)-11alpha-Hydroxy-9,15-dioxoprostanoate; (5Z,13E)-11alpha-Hydroxy-9,15-dioxoprost-5,13-dienoate; (15S)-15-Hydroxy-5,8,11-cis-13-trans-eicosatetraenoate; (5Z,13E)-9alpha-Hydroxy-11,15-dioxoprosta-5,13-dienoate; 5(S)-HETE; 8(R)-HPETE; (5Z,13E)-6,9alpha-Epoxy-11alpha-hydroxy-15-oxoprosta-5,13-dienoate; 20-OH-Leukotriene B4; 5(S)-HPETE; 12-Keto-leukotriene B4; 20-COOH-Leukotriene B4; Leukotriene D4; Leukotriene E4; Prostaglandin A2; Prostaglandin B2; Prostaglandin C2; Prostaglandin G2; Prostaglandin J2; Delta-12-Prostaglandin J2; 11-epi-Prostaglandin F2alpha; 15-Keto-prostaglandin F2alpha; 6-Keto-prostaglandin F1alpha; 6-Keto-prostaglandin E1; Thromboxane B2; 11-Dehydro-thromboxane B2; 12(S)-HPETE; 15(S)-HPETE; Lipoxin A4; Lipoxin B4; Leukotriene F4; 9,11,15-Trihydroxy-prosta-5,13-dien-1-oic acid; 15-Deoxy-Delta12,14-PGJ2; 5-OxoETE; 20-HETE; 19(S)-HETE; 5,6-EET; 8,9-EET; 11,12-EET; 14,15-EET; 5,6-DHET; 8,9-DHET; 11,12-DHET; 14,15-DHET; 8(S)-HETE; 12(S)-HETE; 16(R)-HETE; 9(S)-HETE; 11(R)-HETE; 15H-11,12-EETA; 11,12,15-THETA; 2,3-Dinor-8-iso prostaglandin F2alpha; 2,3-Dinor-8-iso prostaglandin F1alpha; 12-OxoETE; Hepoxilin A3; Trioxilin A3; Hepoxilin B3; Trioxilin B3; 12(R)-HPETE; 11H-14,15-EETA; 11,14,15-THETA; 5,6-Epoxytetraene; 11(R)-HPETE; 9(S)-HPETE; 12(R)-HETE; 8(S)-HPETE; 8(R)-HETE

[Drugs]
- Aspirin (JP18/USP); Naproxen (JP18/USP/INN); Sulindac (JP18/USP/INN); Ibuprofen (JP18/USP/INN); Piroxicam (JP18/USP/INN); Diflunisal (JAN/USP/INN); Ketoprofen (JP18/USP/INN); Indomethacin (USP); Mefenamic acid (JP18/USP/INN); Tolmetin sodium (JAN/USP); Meclofenamate sodium (USP); Acetaminophen (JP18/USP); Etodolac (JP18/USP/INN); Flurbiprofen (JP18/USP/INN); Zileuton (USP/INN); Nabumetone (JP18/USP/INN); Salsalate (USP/INN); Oxaprozin (JP18/USP/INN); Phenylbutazone (JP18/USP/INN); Sodium salicylate (JP18/USP); Celecoxib (JP18/USP/INN); Rofecoxib (JAN/USAN/INN); Choline salicylate (JAN/USAN/INN); Ketorolac tromethamine (USP); Magnesium salicylate (USP); Diclofenac potassium (USP); Diclofenac sodium (JP18/USP); Fenoprofen calcium (JAN/USP); Meloxicam (JAN/USP/INN); Naproxen sodium (USP); Nimesulide (JAN/INN); Ibuprofen piconol (JP18/USAN); Tolfenamic acid (JAN/INN); Alclofenac (JAN/USP/INN); Bufexamac (JAN/INN); Tiaprofenic acid (JAN/INN); Fenbufen (JP18/USAN/INN); Ampiroxicam (JP18/INN); Benzydamine hydrochloride (JAN/USAN); Flurbiprofen axetil (JAN); Alminoprofen (JP18/INN); Epidihydrocholesterin (JAN); Aceclofenac (JAN/INN); Zaltoprofen (JP18/INN); Glycol salicylate (JAN); Indometacin farnesil (JAN); Pranoprofen (JP18/INN); Flufenamic acid (JAN/USAN/INN); Acemetacin (JP18/INN); Felbinac (JP18/USAN/INN); Ozagrel hydrochloride hydrate (JAN); Ozagrel sodium (JP18); Loxoprofen sodium hydrate (JP18); Mofezolac (JAN/INN); Proglumetacin maleate (JAN); Tenoxicam (JAN/USAN/INN); Oxatomide (JAN/USAN/INN); Amfenac sodium (USAN); Salicylamide (JAN/USP/INN); Ufenamate (JAN/INN); Felbinac ethyl (JAN); Lornoxicam (JAN/USAN/INN); Tilmacoxib (JAN/USAN/INN); Indomethacin sodium (USP); Flurbiprofen sodium (USP); Meclofenamic acid (USAN/INN); Fenoprofen (USAN/INN); Tolmetin (USAN/INN); Valdecoxib (USAN/INN); Acivicin (USAN/INN); Atreleuton (USAN/INN); Benoxaprofen (USAN/INN); Bromfenac sodium (USAN); Flufenamate aluminum (JAN); Darbufelone mesylate (USAN); Dazmegrel (USAN/INN); Dazoxiben hydrochloride (USAN); Deracoxib (USAN); Etoricoxib (USAN/INN); Firocoxib (USAN/INN); Lumiracoxib (USAN/INN); Dexibuprofen (USAN/INN); Parecoxib (USAN/INN); Parecoxib sodium (USAN); Dexibuprofen lysine (USAN); Docebenone (USAN/INN); Ecopladib (USAN/INN); Enazadrem phosphate (USAN); Etofenamate (USAN/INN); Fenleuton (USAN/INN); Furegrelate sodium (USAN); Ibuprofen aluminum (USAN); Lonapalene (USAN); Mavacoxib (USAN); Nepafenac (JAN/USAN/INN); Aspirin aluminum (JP18); Orpanoxin (USAN/INN); Oxyphenbutazone hydrate; Phenbutazone sodium glycerate (USAN); Piriprost (USAN/INN); Piriprost potassium (USAN); Pirmagrel (USAN/INN); Piroxicam betadex (USAN); Piroxicam cinnamate (USAN); Piroxicam olamine (USAN); Pravadoline maleate (USAN); Ridogrel (USAN/INN); Salicylate meglumine (USAN); Tebufelone (USAN/INN); Tenidap (USAN/INN); Tenidap sodium (USAN); Tepoxalin (USAN/INN); Zidometacin (USAN/INN); Giripladib (USAN); Ibuprofen lysine (USAN); Efipladib (USAN); Indobufen (INN); Triflusal (INN); Droxicam (INN); Ibuproxam (INN); Dexketoprofen (INN); Propacetamol (INN); Aloxiprin (INN); Amfenac (INN); Amtolmetin guacil (INN); Benzydamine (INN); Benzydamine salicylate; Bromfenac (INN); Aspirin calcium salt; Aspirin DL-lysine (JAN); Aspirin magnesium salt; Aspirin sodium; Diclofenac (USAN/INN); Diclofenac diethylamine; Diclofenac epolamine; Diclofenac calcium; Eltenac (INN); Ibuprofen arginine salt; Ibuprofen sodium; Ketoprofen lysine; Ketoprofen sodium; Ketorolac (INN); Loxoprofen (INN); Meclofenamate sodium; Niflumic acid (INN); Oxyphenbutazone (INN); Ozagrel (INN); Phenylbutazone calcium; Phenylbutazone sodium; Piketoprofen (INN); Piketoprofen hydrochloride; Proglumetacin (INN); Propacetamol hydrochloride; Trolamine salicylate (USP); Apricoxib (USAN/INN); Naproxcinod (USAN/INN); Setileuton (USAN/INN); Ibuprofen sodium (USAN); Naproxen etemesil (USAN); Esflurbiprofen (JAN); Polmacoxib (USAN/INN); Utreloxastat (USAN/INN); Aspirin trelamine (USAN); Aspirin trelamine hydrochloride (USAN); Ibuprofen trelamine (USAN); Ibuprofen trelamine hydrochloride (USAN)

[Related pathways]
- Linoleic acid metabolism

[References]
- Spector AA et al. Epoxyeicosatrienoic acids (EETs): metabolism and biochemical function. Prog Lipid Res 43:55-90 (2004) doi:10.1016/S0163-7827(03)00049-3
- Harman CA et al. Crystal structure of arachidonic acid bound to a mutant of prostaglandin endoperoxide H synthase-1 that forms predominantly 11-hydroperoxyeicosatetraenoic acid. J Biol Chem 279:42929-35 (2004) doi:10.1074/jbc.M403013200
- Poloyac SM et al. The effect of isoniazid on CYP2E1- and CYP4A-mediated hydroxylation of arachidonic acid in the rat liver and kidney. Drug Metab Dispos 32:727-33 (2004) doi:10.1124/dmd.32.7.727
- Chuang SS et al. CYP2U1, a novel human thymus- and brain-specific cytochrome P450, catalyzes omega- and (omega-1)-hydroxylation of fatty acids. J Biol Chem 279:6305-14 (2004) doi:10.1074/jbc.M311830200
- Sacerdoti D et al. Role of cytochrome P450-dependent arachidonic acid metabolites in liver physiology and pathophysiology. Prostaglandins Other Lipid Mediat 72:51-71 (2003) doi:10.1016/S1098-8823(03)00077-7
- Pfister SL et al. Rabbit aorta converts 15-HPETE to trihydroxyeicosatrienoic acids: potential role of cytochrome P450. Arch Biochem Biophys 420:142-52 (2003) doi:10.1016/j.abb.2003.09.026
- Fleming I. Cytochrome p450 and vascular homeostasis. Circ Res 89:753-62 (2001) doi:10.1161/hh2101.099268
- Qu W et al. Cytochrome P450 CYP2J9, a new mouse arachidonic acid omega-1 hydroxylase predominantly expressed in brain. J Biol Chem 276:25467-79 (2001) doi:10.1074/jbc.M100545200
- Tsao CC et al. CYP2C40, a unique arachidonic acid 16-hydroxylase, is the major CYP2C in murine intestinal tract. Mol Pharmacol 58:279-87 (2000) doi:10.1124/mol.58.2.279
- Pfister SL et al. Identification of the 11,14,15- and 11,12, 15-trihydroxyeicosatrienoic acids as endothelium-derived relaxing factors of rabbit aorta. J Biol Chem 273:30879-87 (1998) PMID:9812980
